Transport, Glycosomal in Trypanosoma cruzi Dm28c
Subsystem of iIS312_Trypomastigote, a genome-scale metabolic model of Trypanosoma cruzi Dm28c. It holds 14 reactions.

1. Cytoplasm2glycosome,glyc (GLYCtg)
   Glycerol [cytosol] <-> Glycerol [peroxisome/glyoxysome]

2. Cytoplasm2glycosome,glucose (GLCBtg)
   B DASH D DASH glucose c [cytosol] <-> B DASH D DASH glucose c [peroxisome/glyoxysome]

3. Cytoplasm2glycosome,13dpg (13DPGtg)
   3-Phospho-D-glyceroyl phosphate [peroxisome/glyoxysome] -> 3-Phospho-D-glyceroyl phosphate [cytosol]

4. Transport reaction for malate (MAL_Ltx)
   L-Malate [peroxisome/glyoxysome] <-> L-Malate [cytosol]

5. Cytoplasm2glycosome,glucose (GLCAtg)
   A DASH D DASH glucose c [cytosol] <-> A DASH D DASH glucose c [peroxisome/glyoxysome]

6. Pyruvate transport out of peroxisome into the cytosol (PYRt_x)
   Pyruvate [peroxisome/glyoxysome] -> Pyruvate [cytosol]

7. H2O transport  peroxisomal (H2Otp)
   H2O [cytosol] <-> H2O [peroxisome/glyoxysome]

8. Succinate transporter, peroxisome (SUCCtp)
   Succinate [peroxisome/glyoxysome] -> Succinate [cytosol]

9. Phosphate transporter, peroxisome (PItx)
   Phosphate [cytosol] <-> Phosphate [peroxisome/glyoxysome]

10. H transporter, peroxisome (Htx)
   H+ [cytosol] <-> H+ [peroxisome/glyoxysome]

11. CO2 peroxisomal transport (CO2tp)
   CO2 [cytosol] <-> CO2 [peroxisome/glyoxysome]

12. Cytoplasm2glycosome,dhap,glyc3p (GLYC3P_DHAPtg)
   Dihydroxyacetone phosphate [peroxisome/glyoxysome] + Glycerol 3-phosphate [cytosol] <-> Dihydroxyacetone phosphate [cytosol] + Glycerol 3-phosphate [peroxisome/glyoxysome]

13. Cytoplasm2glycosome,pep (PEPt)
   Phosphoenolpyruvate [cytosol] <-> Phosphoenolpyruvate [peroxisome/glyoxysome]

14. 3-Phospho-D-glycerate transport, glycosome to cytosol (3PGtx)
   3-Phospho-D-glycerate [peroxisome/glyoxysome] -> 3-Phospho-D-glycerate [cytosol]